5-hydroxytryptamine receptor 4 (gene HTR4, UniProt Q13639, HMDBP02219, locus 5q31-q33); also called 5-HT-4, 5-HT4, Serotonin receptor 4

Organism: Homo sapiens
Type: enzyme
Location: Cell membrane; Multi-pass membrane protein; Endosome
General function: Involved in G-protein coupled receptor protein signaling pathway
Specific function: This is one of the several different receptors for 5- hydroxytryptamine (serotonin), a biogenic hormone that functions as a neurotransmitter, a hormone, and a mitogen. The activity of this receptor is mediated by G proteins that stimulate adenylate cyclase
Domains: 7tm_1 (PF00001)

Associated metabolites
Serotonin; Cisapride (PMID 10027842, 10328995, 10556228, 11034583, 11218067, 11752352); Metoclopramide (PMID 18948374); Cinitapride (PMID 9211565, 9562338)

Pathways
Excitatory Neural Signalling Through 5-HTR 4 and Serotonin (SMP00309)

Gene Ontology
Component: integral to membrane; intrinsic to membrane; membrane part; cell part
Process: g-protein coupled receptor protein signaling pathway; cell surface receptor linked signaling pathway; signaling pathway; signaling

References
PMID 15489334, PMID 9603189, PMID 9351641, PMID 10220570, PMID 10646498, PMID 7656980